Pyridoxine 5'-phosphate biosynthesis in Salmonella typhimurium (strain LT2 / SGSC1412 / ATCC 700720)

Class: Cofactor biosynthesis

Sub-pathway: pyridoxine 5'-phosphate from D-erythrose 4-phosphate
Step 1 of 5: D-erythrose-4-phosphate dehydrogenase, gene epd (STM3070), UniProt Q7CPU5, EC 1.2.1.72
  D-erythrose 4-phosphate + NAD(+) + H2O = 4-phospho-D-erythronate + NADH + 2 H(+) [RHEA:12056]
  Location: Cytoplasm
  Evidence for the pathway: by sequence model
Step 2 of 5: Erythronate-4-phosphate dehydrogenase, gene pdxB (STM2370), UniProt P60802, EC 1.1.1.290
  4-phospho-D-erythronate + NAD(+) = (R)-3-hydroxy-2-oxo-4-phosphooxybutanoate + NADH + H(+) [RHEA:18829]
  Location: Cytoplasm
  Function: Catalyzes the oxidation of erythronate-4-phosphate to 3-hydroxy-2-oxo-4-phosphonooxybutanoate.
  Evidence for the pathway: by sequence model
Step 3 of 5: Phosphoserine aminotransferase, gene serC (STM0977), UniProt P55900, EC 2.6.1.52
  O-phospho-L-serine + 2-oxoglutarate = 3-phosphooxypyruvate + L-glutamate [RHEA:14329]
  4-(phosphooxy)-L-threonine + 2-oxoglutarate = (R)-3-hydroxy-2-oxo-4-phosphooxybutanoate + L-glutamate [RHEA:16573]
  Cofactors: pyridoxal 5'-phosphate
  Location: Cytoplasm
  Function: Catalyzes the reversible conversion of 3-phosphohydroxypyruvate to phosphoserine and of 3-hydroxy-2-oxo-4-phosphonooxybutanoate to phosphohydroxythreonine.
  Evidence for the pathway: by sequence model
Step 4 of 5: 4-hydroxythreonine-4-phosphate dehydrogenase, gene pdxA (STM0091), UniProt P58717, EC 1.1.1.262
  4-(phosphooxy)-L-threonine + NAD(+) = 3-amino-2-oxopropyl phosphate + CO2 + NADH [RHEA:32275]
  Cofactors: Zn(2+), Mg(2+), Co(2+)
  Location: Cytoplasm
  Evidence for the pathway: by sequence model
Step 5 of 5: Pyridoxine 5'-phosphate synthase, gene pdxJ (STM2578), UniProt Q8ZN19, EC 2.6.99.2
  3-amino-2-oxopropyl phosphate + 1-deoxy-D-xylulose 5-phosphate = pyridoxine 5'-phosphate + phosphate + 2 H2O + H(+) [RHEA:15265]
  Location: Cytoplasm
  Evidence for the pathway: by sequence model
